A schematic diagram of endoplasmic reticulum stress (ERS) pathway
Sulfur mustard induces an endoplasmic reticulum stress response in the mouse ear vesicant model. Yoke-Chen Chang, et al. Toxicol Appl Pharmacol. ;268(2):178-187. PMC3768256, F1

A schematic diagram of endoplasmic reticulum stress (ERS) pathway. Cells activate an ER self-protective survival mechanism called the unfolded protein response (UPR) when malfolded proteins accumulate in the lumen of the ER. Upon ERS, the ER chaperone protein, GRP78/BiP binds to unfolded proteins and dissociates from the UPR transducers, ATF6, Ire1 and PERK to activate the UPR. The adaptive ER survival UPR mechanism is required to attenuate protein translation, to induce transcription of ER chaperones such as GRP78/BiP, and to induce transcription of ER-associated degradation (ERAD) components to eliminate the unfolded proteins and restore ER folding capacity. If ER stress is severe enough, then ER mediated apoptosis signaling pathways may also be activated to induce GADD153/CHOP and to activate caspase-12. The binary switch between cellular survival and death may depend on the balance between ER survival (UPR) and ER apoptosis signaling. ER survival signaling molecules are highlighted in blue and ER apoptosis signaling molecules are highlighted in red.

Candidate Homo sapiens genes, from OCR of the figure and alias matching: GDF10, HSPA5, CUX1, CYTIP, CRTAP, EIF2AK3
